FGB: innate immunity interactions
Curated in InnateDB. Organism: Homo sapiens.

- Complex of 103 interactors (physical association). anti bait coimmunoprecipitation, peripheral blood, PMID 22278372